A pathway curated in 1 organisms.

Members:
- Methylesterase 2 (EC 3.1.1.-), 1 protein: methyl (indol-3-yl)acetate + H2O = (indol-3-yl)acetate + methanol + H(+); methyl (-)-jasmonate + H2O = jasmonate + methanol + H(+); methyl salicylate + H2O = salicylate + methanol + H(+); methyl nicotinate + H2O = nicotinate + methanol + H(+)
- Nicotinate methyltransferase 1 (EC 2.1.1.401), 1 protein: nicotinate + S-adenosyl-L-methionine = methyl nicotinate + S-adenosyl-L-homocysteine

Pathway: nicotinate metabolism (cofactor biosynthesis).
